Relations of Homo sapiens NSDHL in Comparative Toxicogenomics Database, through Pathway Commons
This database curates links between chemicals and genes. Its gene-to-gene pairs are inferred by rule, often only because both genes are linked to the same chemical, so the cited papers may not show a direct effect.

NSDHL has its state changed by ABCC1 [PMID 12018890, 23052202, 26598702]; AQP9 [PMID 15336539, 16968895, 19100828, 23563754, 25953102, 26598702]; CSF3 [PMID 22940758, 26598702]; SLC2A1 [PMID 17064664, 26598702].
NSDHL is affected by 1-chloro-2,4-dinitrobenzene; 2,2',4,4'-Tetrabromodiphenyl ether [PMID 31173147]; 22-Hydroxycholesterol [PMID 19426978]; Aflatoxin B2 alpha [PMID 30157460]; Archazolid B [PMID 25218289]; Arsenic Trioxide [PMID 25419056, 26598702]; Bisphenol B [PMID 34186270]; Cuprizon [PMID 34122009]; N(alpha)-methyl-L-tryptophan [PMID 31054353]; O-methyleugenol [PMID 32234424]; Yessotoxin [PMID 30679557]; acrylamide [PMID 32763439]; aflatoxin B1 [PMID 19770486, 20106945, 27153756]; all-trans-retinoic acid [PMID 33167477]; benzo[a]pyrene [PMID 19770486, 20713471, 22228805, 27901495, 32234424]; bisphenol A [PMID 21786754, 30903817, 32145629, 34186270]; butan-1-ol [PMID 29432896]; cannabidiol [PMID 34122009]; copper(II) sulfate [PMID 12860252, 19549813]; cyclosporin A [PMID 20106945, 25562108, 27344345]; dexamethasone [PMID 25047013]; doxorubicin [PMID 29803840]; epoxiconazole [PMID 34182286]; ethyl methanesulfonate [PMID 23649840]; fluoxetine [PMID 37386098].
NSDHL is affected by formaldehyde [PMID 23649840]; hydralazine [PMID 17183730]; isotretinoin [PMID 20436886]; ivermectin [PMID 32959892]; leflunomide [PMID 28988120]; methyl methanesulfonate [PMID 23649840]; methylarsonous acid [PMID 23487506]; paracetamol [PMID 29067470]; perfluorononanoic acid [PMID 32588087]; perfluorooctane-1-sulfonic acid [PMID 19162173, 36864359]; perfluorooctanoic acid [PMID 25868421]; potassium chromate [PMID 22714537]; potassium dichromate [PMID 23718831]; progesterone [PMID 18070364]; testosterone [PMID 33359661]; torkinib [PMID 30679557]; valproic acid [PMID 17183730, 17292431, 17963808, 23179753, 25979313, 27188386 and 1 more]; zoledronic acid [PMID 24714768].